MNXR172691: L-iditol 2-dehydrogenase

Reaction: NADH (MNXM10) + sedoheptulose (MNXM1106099) = D-glycero-D-gluco-Heptitol (MNXM1100095) + NAD(+) (MNXM8)
Not balanced or not checked.
Compounds:
- NADH (MNXM10; chebi:57945), C21H27N7O14P2, charge -2, SMILES NC(=O)C1=CN([C@@H]2O[C@H](COP(=O)([O-])OP(=O)([O-])OC[C@H]3O[C@@H](N4C=NC5=C4N=CN=C5N)[C@H](O)[C@@H]3O)[C@@H](O)[C@H]2O)C=CC1
- sedoheptulose (MNXM1106099; chebi:16802), C7H14O7, charge 0, SMILES O=C(CO)[C@@H](O)[C@H](O)[C@H](O)[C@H](O)CO
- D-glycero-D-gluco-Heptitol (MNXM1100095; sabiorkM:30830)
- NAD(+) (MNXM8; chebi:57540), C21H26N7O14P2, charge -1, SMILES NC(=O)C1=CC=C[N+]([C@@H]2O[C@H](COP(=O)([O-])OP(=O)([O-])OC[C@H]3O[C@@H](N4C=NC5=C4N=CN=C5N)[C@H](O)[C@@H]3O)[C@@H](O)[C@H]2O)=C1
EC numbers: 1.1.1.14 (L-iditol 2-dehydrogenase)

The same reaction in each source database:
- SABIO-RK 14884: NAD+ + D-glycero-D-gluco-Heptitol = NADH + H+ + D-Sedoheptulose
